# hsa-miR-511-5p

Organism: Mus musculus
Source: miRTarBase
Content: experimentally tested microRNA to target interactions; genes are those of the organism named

Weak evidence from HITS-CLIP聽, PMID 24038734 (1):
- Pxdn (peroxidasin)
